# T-box(Thr) - Streptococcaceae

Organism: Streptococcaceae
Source: RegPrecise 3
Regulator type: RNA regulatory element
Genomes: Streptococcus pyogenes M1 GAS (1 genes); Streptococcus pneumoniae TIGR4 (2 genes); Streptococcus agalactiae 2603V/R (1 genes); Streptococcus mutans UA159 (2 genes); Streptococcus uberis 0140J (1 genes); Lactococcus lactis subsp. cremoris SK11 (1 genes); Lactococcus lactis subsp. lactis Il1403 (1 genes); Streptococcus thermophilus CNRZ1066 (2 genes); Streptococcus mitis B6 (1 genes); Streptococcus sanguinis SK36 (2 genes); Streptococcus suis 05ZYH33 (2 genes); Streptococcus gordonii str. Challis substr. CH1 (2 genes); Streptococcus dysgalactiae subsp. equisimilis GGS_124 (1 genes); Streptococcus equi subsp. zooepidemicus MGCS10565 (1 genes); Streptococcus gallolyticus UCN34 (1 genes)

Regulated gene orthologs, most conserved first:
- thrS (Threonyl-tRNA synthetase (EC 6.1.1.3)): 15 of 15 genomes (SPy0517, SP_1631, SAG0711, SMU.1586, SUB0540, LACR_2181, L0357, str0572, smi_0653, SSA_1571, SSU05_1366, SGO_0778, SDEG_0549, Sez_1405, GALLO_1579)

Biological process: Amino acid metabolism
Effector: Thr-tRNA
Regulator family: RF00230
